3-(4-(4-chlorophenyl-4-hydroxypiperidino)methyl)indole
Mus musculus, Comparative Toxicogenomics Database, MeSH C104750

3-(4-(4-chlorophenyl-4-hydroxypiperidino)methyl)indole results in increased phosphorylation of protein:
- Grin2b (PMID 16407246)

Interactions in context:
- FYN gene mutant form inhibits the reaction [3-(4-(4-chlorophenyl-4-hydroxypiperidino)methyl)indole results in increased phosphorylation of GRIN2B protein] (PMID 16407246)
